Curated chemical-gene interactions, Comparative Toxicogenomics Database
Organism: organism not stated

Interactions in context:
- CYP2B6 protein results in increased chemical synthesis of the compound (PMID 28243904)
- [CYP2B6 protein results in increased metabolism of Clobazam] which results in increased chemical synthesis of the compound (PMID 28243904)
- CYP2C19 protein results in increased chemical synthesis of the compound (PMID 28243904)
- [CYP2C19 protein results in increased metabolism of Clobazam] which results in increased chemical synthesis of the compound (PMID 28243904)
- CYP3A4 protein results in increased chemical synthesis of the compound (PMID 28243904)
- [CYP3A4 protein results in increased metabolism of Clobazam] which results in increased chemical synthesis of the compound (PMID 28243904)

Compound: N-desmethylclobazam (MeSH C024581)
